F2RL2: pathway-derived functional interactions
Reactome functional interaction network. Organism: Homo sapiens.

F2RL2 acts on [activation, catalysis, same complex, shared input] GNA13, GNB1, GNG2.
F2RL2 acts on [activation] PAK2, PAK4, TIAM1.
F2RL2 acts on [catalysis, same complex, shared input] GNA11, GNA12, GNA14, GNA15, GNAQ.
F2RL2 acts on and is acted on by [activation, catalysis, shared input] F2RL3.
F2RL2 is acted on by [activation, catalysis, same complex, shared input] F2.
F2RL2 is acted on by [activation, same reaction] SRC.
F2RL2 is acted on by [activation] RHOQ, ROCK1, ROCK2, TRIP10.
F2RL2 is acted on by [catalysis, shared input] CYSLTR1, CYSLTR2.
F2RL2 is functionally linked, without direction, to [same complex, shared input] CDC42, KIRREL1, NPHS1.
F2RL2 is functionally linked, without direction, to [same complex] CDH1, CTNNA1, CTNNB1, F2R, NUMB, PARD6A, PRKCE, PRKCI, PRKCZ.
F2RL2 is functionally linked, without direction, to [same reaction] YES1.